Organism: Bos taurus
Type: enzyme
EC: 3.6.5.-
General function: Involved in GTP binding
Specific function: Activates the protein kinase activity of mTORC1, and thereby plays a role in the regulation of apoptosis. Stimulates the phosphorylation of S6K1 and EIF4EBP1 through activation of mTORC1 signaling. Has low intrinsic GTPase activity (By similarity).

Associated metabolites
Magnesium

Pathways
Leucine Stimulation on Insulin Signaling (SMP0108000)

Protein: GTP-binding protein Rheb (gene RHEB, UniProt Q56JV3, BMDBP01598)